Organism: Nicotiana paniculata

Sub-pathway: myo-inositol from D-glucose 6-phosphate
Step 1 of 2: Inositol-3-phosphate synthase, gene INPS1, UniProt Q9SSV4, EC 5.5.1.4
  D-glucose 6-phosphate = 1D-myo-inositol 3-phosphate [RHEA:10716]
  Cofactors: NAD(+)
  Location: Cytoplasm, cytosol. Nucleus
  Function: Key enzyme in myo-inositol biosynthesis pathway that catalyzes the conversion of glucose 6-phosphate to 1-myo-inositol 1-phosphate in a NAD-dependent manner.

Pathway: myo-inositol biosynthesis (polyol metabolism) in Nicotiana paniculata.
